Complex: Interleukin-36G receptor ligand complex
Organism: Homo sapiens
Complex Portal accession: CPX-10341
Also called: IL36G-IL36R-IL1RAP complex; IL1RP2-IL1RL2-IL1RAP complex; IL1H1-IL1RL2-C3orf13 complex; IL1F9-IL1RRP2-IL1R3 complex; IL1E-IL1RRP2-IL1RAP complex
Assembly: Heterotrimer

Proinflammatory cytokine-receptor complex involved in immune cell activation, driving T helper 1 responses, and inducing inflammatory responses at barrier sites such as the skin, lungs and intestines. The complex is formed in a two-step process where IL36G first binds to IL1RL2, and the intermediary binary complex recruits IL1RAP. The ternary complex formation brings TIR domains of the receptors together which recruit MyD88 (Q99836). This activates NFKB and MAPK signalling. Both IL36RN (Q9UBH0) and IL1F10 (Q8WWZ1) play a role inhibiting IL36 function by binding to IL1RL2, preventing recruitment of IL1RAP. Dysregulation of IL36 cytokines is associated with inflammatory diseases such as inflammatory bowel disease (IBD), rheumatoid and psoriatic arthritis, and various inflammatory and infectious skin disorders.

Properties: Synthesised as inactive precursors, proteolytic processing involving specific N-terminal deletions mediated by neutrophil-derived cathepsin G (P08311), elastase (P08246), or proteinase-3 is required to activate agonists IL36A (Q9UHA7), IL36B (Q9NZH7) and IL36G as well as the antagonist IL36RN (Q9UBH0). Active IL36G binding to IL1RL2 activates the receptor component promoting the recruitment of IL1RAP and formation of the complete complex.

Gene Ontology: cytokine receptor activity (GO:0004896); receptor complex (GO:0043235); positive regulation of cytokine production involved in inflammatory response (GO:1900017)

Components:
- IL36R (Interleukin-1 receptor-like 2, UniProt Q9HB29), 1 copy
- IL1RAP (Interleukin-1 receptor accessory protein, UniProt Q9NPH3), 1 copy
- IL36G processed chain (Interleukin-36 gamma, UniProt Q9NZH8-PRO_0000153648), 1 copy

Disease: Psoriasis [EFO:0000676]: A common genetically determined, chronic, inflammatory skin disease characterized by rounded erythematous, dry, scaling patches. The lesions have a predilection for nails, scalp, genitalia, extensor surfaces, and the lumbosacral region. Accelerated epidermopoiesis is considered to be the fundamental pathologic feature in psoriasis. An autoimmune condition characterized by red, well-delineated plaques with silvery scales that are usually on the extensor surfaces and scalp. They can occasionally present with these manifestations: pustules; erythema and scaling in intertriginous areas, and erythroderma, that are often distributed on extensor surfaces and scalp.
EC: 3.2.2.6
Rhea reactions: RHEA:16301
Reactome: R-HSA-8848318
Evidence: biological system reconstruction evidence based on inference from background scientific knowledge used in manual assertion (ECO:0005547)
References: PMID 35679693, PMID 31736959, PMID 31191535, PMID 24935927, PMID 34365521